Organism: Homo sapiens

Subunits:
Serine/threonine-protein kinase B-raf (BRAF, UniProt P15056), EC 2.7.11.1. Involved in the transduction of mitogenic signals from the cell membrane to the nucleus. May play a role in the postsynaptic responses of hippocampal neuron
Kinase suppressor of Ras 1 (KSR1, UniProt Q8IVT5). Location-regulated scaffolding protein connecting MEK to RAF. Promotes MEK and RAF phosphorylation and activity through assembly of an activated signaling complex. By itself, it has no demonstrated kinase activity
Dual specificity mitogen-activated protein kinase kinase 1 (MAP2K1, UniProt Q02750), EC 2.7.12.2. Dual specificity protein kinase which acts as an essential component of the MAP kinase signal transduction pathway. Binding of extracellular ligands such as growth factors, cytokines and hormones to their cell-surface receptors activates RAS and this initiates RAF1 activation. RAF1 then further activates the dual-specificity protein kinases MAP2K1/MEK1 and MAP2K2/MEK2. Both MAP2K1/MEK1 and MAP2K2/MEK2 function specifically in the MAPK/ERK cascade, and catalyze the concomitant phosphorylation of a threonine and a tyrosine residue in a Thr-Glu-Tyr sequence located in the extracellular signal-regulated kinases MAPK3/ERK1 and MAPK1/ERK2, leading to their activation and further transduction of the signal within the MAPK/ERK cascade. Depending on the cellular context, this pathway mediates diverse biological functions such as cell growth, adhesion, survival and differentiation, predominantly through the regulation of transcription, metabolism and cytoskeletal rearrangements. One target of the MAPK/ERK cascade is peroxisome proliferator-activated receptor gamma (PPARG), a nuclear receptor that promotes differentiation and apoptosis. MAP2K1/MEK1 has been shown to export PPARG from the nucleus. The MAPK/ERK cascade is also involved in the regulation of endosomal dynamics, including lysosome processing and endosome cycling through the perinuclear recycling compartment (PNRC), as well as in the fragmentation of the Golgi apparatus during mitosis.
RAF proto-oncogene serine/threonine-protein kinase (RAF1, UniProt P04049), EC 2.7.11.1. Involved in the transduction of mitogenic signals from the cell membrane to the nucleus. Part of the Ras-dependent signaling pathway from receptors to the nucleus. Protects cells from apoptosis mediated by STK3
14-3-3 protein epsilon (YWHAE, UniProt P62258). Adapter protein implicated in the regulation of a large spectrum of both general and specialized signaling pathways. Binds to a large number of partners, usually by recognition of a phosphoserine or phosphothreonine motif. Binding generally results in the modulation of the activity of the binding partner.

Enzyme or complex: MAP2K1-BRAF-RAF1-YWHAE-KSR1 complex